MNXR134086: beta-lactamase

Reaction: ticarcillin + H2O = Substituted beta-amino acid
Not balanced or not checked.
Compounds:
- ticarcillin (MNXM161626; chebi:9587), C15H16N2O6S2, charge 0, SMILES CC1(C)S[C@@H]2[C@H](NC(=O)[C@H](C(=O)O)C3=CSC=C3)C(=O)N2[C@H]1C(=O)O
- H2O (WATER; mnx:WATER), H2O, charge 0, SMILES [H]O[H]
- Substituted beta-amino acid (MNXM740674; sabiorkM:6865)
EC numbers: 3.5.2.6 (beta-lactamase)

The same reaction in each source database:
- SABIO-RK 9884: H2O + Ticarcillin = Substituted beta-amino acid
